SynGO synapse annotation of Tanc1
GO-CAM causal activity model. Organism: Rattus norvegicus.
Rationale: TANC overexpression in cultured neurons increases the density of dendritic spines and excitatory synapses. Selective decrease in spine density in the CA3 region of the TANC1-/- hippocampus.. Experimental description: Primary neuron culture, transfection, and immunohistochemistry. Cultured hippocampal neurons were prepared from embryonic (embryonic day 18) rat brain as described previously (Goslin and Banker, 1991). cDNA constructs. Human TANC1 [amino acids 217-1861; ΔC (a mutant that lacks the last three residues), amino acids 217-1858) and human TANC2 (amino acids 129-1990; ΔC, amino acids 129-1897) were subcloned from the KIAA1728 and KIAA1636 into p3XFLAG-CMV (Sigma).
Gene products: Tanc1

Annotated activities:
1. activity of Tanc1 [cell-based assay, confocal microscopy, knockout, over expression analysis: PMID 21068316]
   part of: regulation of postsynapse organization (occurs in glutamatergic synapse (part of hippocampal formation)) [PMID 21068316]